Transferred to 1.14.14.154
EC 1.14.13.70
Class: Oxidoreductases > Acting on paired donors, with incorporation or reduction of molecular oxygen > With NADH or NADPH as one donor, and incorporation of one atom of oxygen into the other donor

Comment:
* Transferred entry: sterol 14alpha-demethylase. Now EC 1.14.14.154, sterol 14alpha-demethylase

History:
* EC 1.14.13.70 created 2001, modified 2013, deleted 2018
